Relations of Homo sapiens SIT1 in Comparative Toxicogenomics Database, through Pathway Commons

SIT1 is affected by N-methyl-4-phenylpyridinium [PMID 24810058]; S-(1,2-dichlorovinyl)-L-cysteine [PMID 35811015]; atrazine [PMID 22378314]; benzo[a]pyrene [PMID 22316170]; caffeine [PMID 35688186]; copper(II) sulfate [PMID 19549813]; disodium selenite [PMID 18175754]; diuron [PMID 35967413]; ethylparaben [PMID 37690743]; lipopolysaccharide [PMID 35811015]; nickel atom [PMID 23195993, 25583101]; paracetamol [PMID 26690555]; urethane [PMID 28818685].